Pathway figure: Proposed conceptual model for the regulation and function of locust Na+/K+-ATPase in JH-stimulated Vg uptake and oogenesis
Paper: Protein kinase C mediates juvenile hormone–dependent phosphorylation of Na+/K+-ATPase to induce ovarian follicular patency for yolk protein uptake. Yu-Pu Jing, et al. J Biol Chem. 2018 Dec 28;293(52):20112-20122. PMC6311519, F7
Possible Homo sapiens genes, matched automatically to the figure's text: HSPG2, PLCE1, PLCZ1, PLCB1, PLCB2, PLCB3, PLCB4, PLCD1, PLCD3, PLCD4, PLCG1, PLCG2, PDXK, PNKP, FZD4, NMUR1, LPAR3, LGR6, MRGPRX3, MRGPRX4, GPR151, OXER1, GPRC6A, MRGPRX1, VN1R17P, GPR166P, GRM1, GRM2, GRM3, GRM4, GRM5, GRM6, GRM7, GRM8, CASR, GABBR1, GABBR2, GPR156, GPR158, GPR179, GPRC5A, GPRC5B, GPRC5C, GPRC5D, PRRT2, PRKCA, PRKCB, PRKCD, PRKCE, PRKCG, PRKCH, PRKCI, PRKCQ, PRKCZ, PRKD3, ITPR1, ITPR3

Caption: A proposed conceptual model for the regulation and function of locust Na+/K+-ATPase in JH-stimulated Vg uptake and oogenesis. The GPCR/RTK, PLC, IP3R, and PKC pathway transduces JH signaling to activate Na+/K+-ATPase via phosphorylating its α-subunit at Ser8. Consequently, the ionic balance of follicle cells is changed, causing cell shrinkage and patency initiation. Patency between follicle cells allows Vg to pass through the follicular epithelium and reach the surface of maturing oocyte. Fc, follicle cells. NK, Na+/K+-ATPase α subunit. P-NK, phosphorylated Na+/K+-ATPase α-subunit.
